Reactions and enzymes of one metabolic pathway
1. (3R)-3-hydroxyhexadecanoyl-[acp] + glycine = commendamide + soluble [acyl-carrier protein] + H+
   enzyme:  (EC 2.3.1)
   note: natural substrates, generic, protein
   ids: MetaCyc RXN-19519
2. palmitoyl-[acp] + commendamide = N-[(3-palmitoyloxy)-palmitoyl]glycine + soluble [acyl-carrier protein]
   enzyme:  (EC 2.3.1)
   note: natural substrates, generic, protein
   ids: MetaCyc RXN-20867
Gene names in square brackets are Swiss-Prot proteins with that EC number.

Pathway: glycine lipid biosynthesis (MetaCyc pathway; reactions matched in BKMS-react)